Reaction: 2 di-trans,octa-cis-undecaprenyl diphosphate [side 1] + peptidoglycan dimer with pentapeptide stems (meso-diaminopimelate containing) [side 2] = 2 di-trans,octa-cis-undecaprenyl diphospho-[N-acetyl-alpha-D-glucosaminyl-(1->4)]-N-acetyl-alpha-D-muramoyl-L-alanyl-D-glutamyl-meso-2,6-diaminopimeloyl-D-alanyl-D-alanine [side 1]
Not balanced or not checked. Transport between compartments.
Compounds:
- di-trans,octa-cis-undecaprenyl diphosphate (MNXM1364683; chebi:58405), C55H89O7P2, charge -3, SMILES CC(C)=CCC/C(C)=C/CC/C(C)=C/CC/C(C)=C\CC/C(C)=C\CC/C(C)=C\CC/C(C)=C\CC/C(C)=C\CC/C(C)=C\CC/C(C)=C\CC/C(C)=C\COP(=O)([O-])OP(=O)([O-])[O-]
- peptidoglycan dimer with pentapeptide stems (meso-diaminopimelate containing) (MNXM741012; metacycM:CPD0-2283), C80H126N16O43, charge -4, SMILES CC(=O)N[C@@H]1[C@@H](O[C@H](C)C(=O)N[C@@H](C)C(=O)N[C@H](CCC(=O)N[C@@H](CCC[C@@H]([NH3+])C(=O)[O-])C(=O)N[C@H](C)C(=O)N[C@H](C)C(=O)[O-])C(=O)[O-])[C@H](O[C@@H]2O[C@H](CO)[C@@H](OC3O[C@H](CO)[C@@H](O[C@@H]4O[C@H](CO)[C@@H](O)[C@H](O)[C@H]4NC(C)=O)[C@H](O[C@H](C)C(=O)N[C@@H](C)C(=O)N[C@H](CCC(=O)N[C@@H](CCC[C@@H]([NH3+])C(=O)[O-])C(=O)N[C@H](C)C(=O)N[C@H](C)C(=O)[O-])C(=O)[O-])[C@H]3NC(C)=O)[C@H](O)[C@H]2NC(C)=O)[C@@H](CO)O[C@@H]1O
- di-trans,octa-cis-undecaprenyl diphospho-[N-acetyl-alpha-D-glucosaminyl-(1->4)]-N-acetyl-alpha-D-muramoyl-L-alanyl-D-glutamyl-meso-2,6-diaminopimeloyl-D-alanyl-D-alanine (MNXM1370101; chebi:61388), C95H152N8O28P2, charge -4, SMILES CC(=O)N[C@H]1[C@H](O[C@H]2[C@H](O[C@H](C)C(=O)N[C@@H](C)C(=O)N[C@H](CCC(=O)N[C@@H](CCC[C@@H]([NH3+])C(=O)[O-])C(=O)N[C@H](C)C(=O)N[C@H](C)C(=O)[O-])C(=O)[O-])[C@@H](NC(C)=O)[C@@H](OP(=O)([O-])OP(=O)([O-])OC/C=C(/C)CC/C=C(/C)CC/C=C(/C)CC/C=C(/C)CC/C=C(/C)CC/C=C(/C)CC/C=C(/C)CC/C=C(/C)CC/C=C(\C)CC/C=C(\C)CCC=C(C)C)O[C@@H]2CO)O[C@H](CO)[C@@H](O)[C@@H]1O

The same reaction in each source database:
- ModelSEED: 2 Undecaprenyl-diphospho-N-acetylmuramoyl--N-acetylglucosamine-L-ala-D-glu-meso-2-6-diaminopimeloyl-D-ala-D-ala [inside] = 2 Bactoprenyl diphosphate [inside] + two linked disacharide pentapeptide murein units (uncrosslinked, middle of chain) [outside]

Names: murein polymerizing transglycosylase; Peptidoglycan subunit synthesis; MPTG

Source identifiers: ModelSEED rxn08957, ModelSEED rxn13936, ModelSEED rxn13946
MetaNetX MNXR144622
